Pathway figure: Intracellular GH signaling
Paper: Growth Hormone Resistance—Special Focus on Inflammatory Bowel Disease. Christoffer Soendergaard, et al. Int J Mol Sci. 2017 May;18(5):1019. PMC5454932, F2
Automatic matches of the figure's words to Homo sapiens gene names (unchecked): JAK2, MTOR, SRC
Automatic matches of the figure's words to Mus musculus gene names (unchecked): Gh, Jak2, Mtor, tor, Src

Caption: Intracellular GH signaling. GH binds to a pre-formed GHR dimer on the cell surface, leading to a conformational change in the intracellular domain that results in phosphorylation (P) and activation of signal transducer and activator of transcription (STAT)5 through Janus Kinase (JAK)2. Phosphorylated (active) STAT5 then travels to the nucleus and regulates the transcription of GH target genes. GHR can also signal through the mTOR pathway through insulin receptor substrate (IRS) and phosphoinositide-3 kinase (PI3K), and can activate c-Jun N-terminal kinase (JNK) and extracellular signaling regulated kinase (ERK) through activation of Src kinase. Arrows show activation sequence and nuclear translocation downstream of GHR.
